superpathway of hyoscyamine (atropine) and scopolamine biosynthesis

Organisms with evidence: Solanum lycopersicum, Saccharomyces cerevisiae, Homo sapiens, Agrobacterium tumefaciens, Arabidopsis thaliana, Bacillus subtilis, Datura stramonium, Escherichia coli str. K-12 substr. MG1655, Capsicum annuum, Pseudomonas aeruginosa, Hyoscyamus albus, Nicotiana tabacum, Solanum tuberosum, Cucumis melo, Petunia x hybrida, Clostridium sporogenes, Hyoscyamus niger, Atropa belladonna, Anisodus acutangulus
Source: MetaCyc
The source copy stores no step order; order and directions below are inferred from shared metabolites.

Reaction steps:
1. H2O + L-arginine <=> urea + L-ornithine (EC 3.5.3.1; ARGINASE-RXN)
   enzyme: arginase [Solanum lycopersicum], encoded by ARG2 (Q5UNS1), ARG1 (Q5UNS2)
   enzyme: arginase, gene not recorded; cofactors: Mn2+; inhibited by L-ornithine (competitive)
   enzyme: arginase [Saccharomyces cerevisiae], encoded by CAR1 (YPL111W); cofactors: Zn2+, Mn2+
   enzyme: arginase [Homo sapiens], encoded by ARG2 (P78540); cofactors: Mn2+; inhibited by L-citrulline (noncompetitive), L-norvaline (noncompetitive), L-valine (noncompetitive), L-isoleucine (noncompetitive), L-proline (noncompetitive), L-leucine (competitive), boric acid (noncompetitive); located in mitochondrion
   enzyme: arginase [Agrobacterium tumefaciens], encoded by arcA (Atu6018); activated by Mn2+ (allosteric), L-arginine; inhibited by L-ornithine (competitive), agmatine, putrescine
   enzyme: arginase [Homo sapiens], encoded by ARG1 (P05089); activated by L-ornithine (allosteric), Mn2+ (allosteric); inhibited by L-lysine (competitive), D-octopine (noncompetitive), L-canavanine (noncompetitive), L-arginino-succinate (noncompetitive), L-homoarginine (competitive); located in cytoplasm
   enzyme: arginase [Arabidopsis thaliana], encoded by arginase (At4g08900)
   enzyme: arginase [Bacillus subtilis], encoded by rocF
2. L-ornithine + H+ => putrescine + CO2 (EC 4.1.1.17; ORNDECARBOX-RXN)
   enzyme: ornithine decarboxylase [Homo sapiens], encoded by ODC1 (P11926); cofactors: pyridoxal 5'-phosphate
   enzyme: ornithine decarboxylase [Datura stramonium], encoded by ODC (P50134)
   enzyme: ornithine decarboxylase [Saccharomyces cerevisiae], encoded by SPE1 (YKL184W)
   enzyme: ornithine decarboxylase [Escherichia coli], encoded by speF (b0693); cofactors: pyridoxal 5'-phosphate; activated by ppGpp, GDP, pppGpp, GTP; located in cytosol
   enzyme: ornithine decarboxylase [Capsicum annuum], encoded by ODC (Q8S3N2)
   enzyme: ornithine decarboxylase [Solanum lycopersicum], encoded by odc (O22616)
   enzyme: ornithine decarboxylase, gene not recorded (protein ornithine decarboxylase subunit); inhibited by difluoromethylornithine (irreversible)
   enzyme: ornithine decarboxylase [Escherichia coli], encoded by speC (b2965); cofactors: pyridoxal 5'-phosphate; activated by GTP; inhibited by L-threonine 3-O-phosphate (noncompetitive), ppGpp, antizyme (noncompetitive), monofluoromethylputrescine, monofluoromethylornithine, putrescine (competitive), O-phospho-L-serine (noncompetitive), spermidine (competitive), O-phospho-L-tyrosine (noncompetitive); located in cytosol
   enzyme: ornithine decarboxylase [Pseudomonas aeruginosa], encoded by speC
3. S-adenosyl-L-methionine + putrescine => H+ + S-adenosyl-L-homocysteine + N-methylputrescine (EC 2.1.1.53; PUTRESCINE-N-METHYLTRANSFERASE-RXN)
   enzyme: putrescine N-methyltransferase, gene not recorded
   enzyme: putrescine N-methyltransferase, gene not recorded; inhibited by n-butylamine, cadaverine
   enzyme: putrescine N-methyltransferase, gene not recorded; inhibited by Mn2+, cyclohexylamine (competitive), Zn2+, S-adenosyl-L-homocysteine (competitive), 2-norbornanamine (competitive), Cu2+, S-adenosyl-L-homocysteine (noncompetitive), n-butylamine (competitive)
   enzyme: putrescine N-methyltransferase, gene not recorded; inhibited by Ag+, p-chloromercuribenzoate
   enzyme: putrescine N-methyltransferase [Hyoscyamus albus], encoded by PMT
   enzyme: putrescine N-methyltransferase [Nicotiana tabacum], encoded by PMT
   enzyme: putrescine N-methyltransferase [Solanum tuberosum], encoded by PMT1
4. N-methylputrescine + H2O + oxygen => N-methylaminobutanal + ammonium + hydrogen peroxide (EC 1.4.3.22; RXN-8244)
   enzyme: N-methylputrescine oxidase, gene not recorded
   enzyme: N-methylputrescine oxidase, gene not recorded (protein diamine oxidase); cofactors: pyrroloquinoline quinone, Cu2+; inhibited by Cu2+, Hg2+, N-methylpropylamine, Cd2+, N-methylbutylamine, potassium cyanide, p-chloromercuriphenylsulfonate
5. N-methylaminobutanal => N-methyl-Δ1-pyrrolinium cation + H2O (RXN-8246; spontaneous)
6. N-methyl-Δ1-pyrrolinium cation + 2 malonyl-CoA + H2O + H+ => 4-(1-methyl-2-pyrrolidinyl)-3-oxobutanoate + 2 coenzyme A + 2 CO2 (EC 2.3.1.-; RXN-22717)
   enzyme: 4-(1-methyl-2-pyrrolidinyl)-3-oxobutanoate synthase, gene not recorded
7. 4-(1-methyl-2-pyrrolidinyl)-3-oxobutanoate + oxygen + a reduced [NADPH-hemoprotein reductase] + H+ => tropinone + CO2 + an oxidized [NADPH-hemoprotein reductase] + 2 H2O (EC 1.14.13.-; RXN-22718)
   enzyme: tropinone synthase, gene not recorded
8. tropinone + NADPH + H+ <=> tropine + NADP+ (EC 1.1.1.206; TROPINE-DEHYDROGENASE-RXN)
   enzyme: tropinone reductase, gene not recorded (protein tropinone reductase (TR-I)); inhibited by diethylpyrocarbonate, p-chloromercuribenzoate, Cu2+, Hg2+, 8-thiabicyclo[3,2,1]octane-3-one
   enzyme: tropinone reductase [Datura stramonium], encoded by TR-I (HAX54_031367)
9. 3-(4-hydroxyphenyl)pyruvate + L-phenylalanine <=> L-tyrosine + 3-phenyl-2-oxopropanoate (EC 2.6.1.57; RXN-15200)
   enzyme: tyrosine:phenylpyruvate aminotransferase, gene not recorded (protein aromatic amino acid transaminase)
   enzyme: tyrosine:phenylpyruvate aminotransferase [Cucumis melo], encoded by ArAT1 (D7F4K3)
   enzyme: x aminotransferase [Bacillus subtilis], encoded by bacF (BSU37690)
   enzyme: phenylpyruvate aminotransferase [Petunia x hybrida], encoded by PPY-AT
10. 3-phenyl-2-oxopropanoate + NADH + H+ => (R)-3-(phenyl)lactate + NAD+ (EC 1.1.1.110; RXN-10816)
   enzyme: 3-phenyl-2-oxopropanoate reductase [Clostridium sporogenes], encoded by fldH (IYC_08803)
11. UDP-α-D-glucose + (R)-3-(phenyl)lactate => (R)-3-(phenyl)lactate glucoside + UDP (EC 2.4.1.-; RXN-22720)
   enzyme: phenyllactate glycosyltransferase, gene not recorded
12. tropine + (R)-3-(phenyl)lactate glucoside => littorine + D-glucopyranose (EC 2.3.1.185; RXN-8254)
   enzyme: tropine acyltransferase, gene not recorded
   follows step 8
13. littorine => (S)-atropine (RXN-8255)
   enzyme: littorine mutase [Hyoscyamus niger], encoded by CYP80F1 (Q1A1B0)
14. (S)-atropine + 2-oxoglutarate + oxygen => (6S)-hydroxyhyoscyamine + succinate + CO2 (EC 1.14.11.11; HYOSCYAMINE-6-DIOXYGENASE-RXN)
   enzyme: hyoscyamine 6β-hydroxylase, gene not recorded
   enzyme: hyoscyamine 6beta-hydroxylase [Hyoscyamus niger], encoded by H6H
15. (6S)-hydroxyhyoscyamine + 2-oxoglutarate + oxygen => H+ + scopolamine + succinate + CO2 + H2O (EC 1.14.20.13; 6-BETA-HYDROXYHYOSCYAMINE-EPOXIDASE-RXN)
   enzyme: hyoscyamine 6 β-hydroxylase [Atropa belladonna], encoded by H6H (Q9XJ43)
   enzyme: hyoscyamine 6β-hydroxylase [Anisodus acutangulus], encoded by aah6h (A2IBI0)
16. 4-(1-methyl-2-pyrrolidinyl)-3-oxobutanoate + H+ => hygrine + CO2 (RXN-22716)
   no enzyme is linked to this step in the database
   follows step 6

Genes (22): ARG2, CAR1, arcA, ARG1, arginase, rocF, ODC1, ODC, SPE1, speF, odc, speC, PMT, PMT1, TR-I, ArAT1, bacF, PPY-AT, fldH, CYP80F1, H6H, aah6h

Identifier: PWY-7341
Pathway class: Tropane Alkaloid Biosynthesis
Sub-pathways: putrescine biosynthesis III; tropane alkaloids biosynthesis; 1-methylpyrrolinium biosynthesis
Linked pathways: tropinone -> calystegine biosynthesis
Expected taxonomic range: Solanaceae
Expected taxonomic range: Solanaceae
